SELENOAMINO ACID METABOLISM in Cricetulus griseus
Subsystem of iCHOv1, a genome-scale metabolic model of Cricetulus griseus. It holds 16 reactions and 17 genes.

1. RN0001 (RN0001C)
   H+ + NADPH + O2 + Selenomethionine -> Selenomethionine se-oxide + H2O + NADP+  (cytosol)

2. RN0002 (RN0002N)
   5-Methyltetrahydrofolate + Selenohomocysteine -> H+ + Selenomethionine + 5,6,7,8-Tetrahydrofolate  (nucleus)

3. RN0002 (RN0002R)
   5-Methyltetrahydrofolate + Selenohomocysteine -> H+ + Selenomethionine + 5,6,7,8-Tetrahydrofolate  (endoplasmic reticulum)

4. RN0001 (RN0001R)
   H+ + NADPH + O2 + Selenomethionine -> Selenomethionine se-oxide + H2O + NADP+  (endoplasmic reticulum)
   Genes: Fmo1

5. Se-Adenosylselenohomocysteine hydrolase (SEAHCYSHYD), EC 3.3.1.1
   H2O + Se-Adenosylselenohomocysteine -> Adenosine + Selenohomocysteine  (cytosol)
   Genes: Ahcy or Ahcyl2 or Ahcyl1

6. Selanocystathionine beta-synthase (SELCYSTS), EC 4.2.1.22
   Selenohomocysteine + L-Serine -> H2O + Selenocystathionine  (cytosol)
   Genes: Cbs

7. Selanocystathionine g-lyase (SELCYSTGL), EC 4.4.1.1
   H2O + Selenocystathionine -> 2-Oxobutanoate + Ammonium + Selenocysteine  (cytosol)
   Genes: Cth

8. Selenocysteine lyase (SELCYSLY)
   Dithiothreitol + Selenocysteine -> L-Alanine + Oxidized dithiothreitol + H+ + Selenide  (cytosol)
   Genes: Scly

9. Selenophosphate synthase (SELNPS_cho), EC 2.7.9.3
   ATP + H2O + Selenide -> AMP + 2 H+ + Phosphate + Selenophosphate  (cytosol)
   Genes: Sephs2 or Sephs1

10. Selenocysteine lyase (SELCYSLY2)
   Pyridoxine 5'-phosphate + Selenocysteine -> L-Alanine + H+ + Pyridoxal 5'-phosphate + Selenide  (cytosol)
   Genes: Scly

11. Se-adenosyl-seleno-L-homocysteine nuclear transport (SEAHCYStn)
   Se-Adenosylselenohomocysteine [cytosol] <-> Se-Adenosylselenohomocysteine [nucleus]

12. Selenate adenylyltransferase (SELADT), EC 2.7.7.4
   ATP + H+ + Selenate -> Adenylylselenate + Diphosphate  (cytosol)
   Genes: LOC100762413 or Papss2

13. Adenylyl-selenate kinase (ADSELK), EC 2.7.1.25
   Adenylylselenate + ATP -> 3'-Phosphoadenylylselenate + ADP + H+  (cytosol)
   Genes: LOC100762413 or Papss2

14. Selenomethionine adenosyltransferase (SELMETAT), EC 2.5.1.6
   ATP + H2O + Selenomethionine -> Phosphate + Diphosphate + Se-Adenosylselenomethionine  (cytosol)
   Genes: Mat1a or (Mat2b and Mat2a)

15. Se-adenosyl-seleno-L-methionine nuclear transport (SEASMETtn)
   Se-Adenosylselenomethionine [cytosol] <-> Se-Adenosylselenomethionine [nucleus]

16. DNA (cytosine-5-)-methyltransferase, nucleus (DNAMTSEn)
   DNA + Se-Adenosylselenomethionine -> DNA 5-methylcytosine + H+ + Se-Adenosylselenohomocysteine  (nucleus)
   Genes: LOC100751727 or Dnmt3a or Dnmt1